MNXR105848: Y+LAT2 Utilized transport

Reaction: L-lysine [side 1] + Na(+) [side 2] + L-tryptophan [side 2] = L-lysine [side 2] + Na(+) [side 1] + L-tryptophan [side 1]
Mass and charge balanced. Transport between compartments.
Compounds:
- L-lysine (MNXM1364268; chebi:32551), C6H15N2O2, charge 1, SMILES [NH3+]CCCC[C@H]([NH3+])C(=O)[O-]
- Na(+) (MNXM27; chebi:29101), Na, charge 1, SMILES [Na+]
- L-tryptophan (MNXM741553; chebi:57912), C11H12N2O2, charge 0, SMILES [NH3+][C@@H](CC1=CNC2=C1C=CC=C2)C(=O)[O-]

The same reaction in each source database:
- BiGG r1937 (Y+LAT2 Utilized transport): Sodium [cytosol] + L-Tryptophan [cytosol] + L-Lysine [extracellular] = L-Lysine [cytosol] + Sodium [extracellular] + L-Tryptophan [extracellular]
- VMH r1937: Sodium [extracellular] + L-lysine [cytosol] + L-tryptophan [extracellular] => Sodium [cytosol] + L-lysine [extracellular] + L-tryptophan [cytosol]
